Regulated entity: WBP2
Type: protein
Organism: Homo sapiens
Identifier: Q969T9
Protein name: WW domain-binding protein 2

Curated causal relations that act on it:
1. YAP/TAZ (protein family) up-regulates the activity of WBP2 by binding.
  Evidence (PMID 25287865; Homo sapiens): The WW domains are essential for YAP-induced cell proliferation (261) and mediate binding of YAP/TAZ to PPxY motif-containing transcription factors such as RUNX, p73, and the cytoplasmic domain of ERBB4 or with the transcriptional cofactor WBP2
2. SRC (Proto-oncogene tyrosine-protein kinase Src) up-regulates the activity of WBP2 by phosphorylation at Tyr192 (MMDGAMGyVQPPPPP), Tyr231 (AEAAASAyYNPGNPH).
  Evidence (PMID 21642474; Homo sapiens, MCF-7 cell): Using dominant-negative, constitutively active mutants, RNAi, and pharmacological studies, we demonstrated that phosphorylation of WBP2 at Tyr192 and Tyr231 could be regulated by c-Src and c-Yes kinases.We further showed that abrogating WBP2 phosphorylation impaired >60% of ERα reporter activity, putatively by blocking nuclear entry of WBP2 and its interaction with ERα.
3. YES1 (Tyrosine-protein kinase Yes) up-regulates the activity of WBP2 by phosphorylation at Tyr231 (AEAAASAyYNPGNPH), Tyr192 (MMDGAMGyVQPPPPP).
  Evidence (PMID 21642474; Homo sapiens, MCF-7 cell): Using dominant-negative, constitutively active mutants, RNAi, and pharmacological studies, we demonstrated that phosphorylation of WBP2 at Tyr192 and Tyr231 could be regulated by c-Src and c-Yes kinases.We further showed that abrogating WBP2 phosphorylation impaired >60% of ERα reporter activity, putatively by blocking nuclear entry of WBP2 and its interaction with ERα.